Ceramide glucosyltransferase (gene UGCG, UniProt Q16739, HMDBP00845, locus 9q31); also called GCS, GLCT-1, Glucosylceramide synthase, UDP-glucose ceramide glucosyltransferase, UDP-glucose:N-acylsphingosine D-glucosyltransferase

Organism: Homo sapiens
Type: enzyme
EC: 2.4.1.80
Location: Endoplasmic reticulum membrane; Multi-pass membrane protein
General function: Cell wall/membrane/envelope biogenesis
Specific function: Catalyzes the first glycosylation step in glycosphingolipid biosynthesis, the transfer of glucose to ceramide. May also serve as a "flippase".
Domains: Glycos_transf_2 (PF00535), Glyco_transf_21 (PF13506)

Reactions
Uridine diphosphate glucose + N-acylsphingosine = Uridine 5'-diphosphate + D-glucosyl-N-acylsphingosine (experimental data)
Uridine diphosphate glucose + N-Acylsphingosine = Uridine 5'-diphosphate + beta-D-Glucosyl-(1<->1)-ceramide (experimental data; R01497)

Associated metabolites
Uridine diphosphate glucose; Uridine 5'-diphosphate; Cer(d18:1/12:0); Cer(d18:1/18:1(9Z)); Cer(d18:1/16:0); Cer(d18:1/18:0); Cer(d18:1/20:0); Cer(d18:1/22:0); Cer(d18:1/24:1(15Z)); Cer(d18:1/26:0); Cer(d18:1/24:0); Cer(d18:1/25:0); GlcCer(d18:1/12:0); GlcCer(d18:1/9Z-18:1); GlcCer(d18:1/16:0); GlcCer(d18:1/18:0); GlcCer(d18:1/20:0); GlcCer(d18:1/22:0); GlcCer(d18:1/24:1(15Z)); GlcCer(d18:1/26:1(17Z)); GlcCer(d18:1/26:0); GlcCer(d18:1/25:0); Cer(d18:1/23:0); Dihydroceramide; Cer(t18:0/16:0); Cer(d18:0/12:0); Cer(d18:0/14:0); Cer(d18:0/16:0); Cer(d18:0/18:0); Cer(d18:0/18:1(11Z)); Cer(d18:0/18:1(9Z)); Cer(d18:0/20:0); Cer(d18:0/22:0); Cer(d18:0/22:1(13Z)); Cer(d18:0/23:0); Cer(d18:0/24:0); Cer(d18:0/24:1(15Z)); Cer(d18:0/25:0); Cer(d18:0/26:0); Cer(d18:0/26:1(17Z)); Cer(d18:1/14:0); Cer(d18:1/18:1(11Z)); Cer(d18:1/22:1(13Z)); 3-O-Sulfogalactosylceramide (d18:1/24:0); Galabiosylceramide (d18:1/9Z-18:1); Galabiosylceramide (d18:1/16:0); Galabiosylceramide (d18:1/18:0); Galabiosylceramide (d18:1/20:0); Galabiosylceramide (d18:1/22:0); Galabiosylceramide (d18:1/24:1(15Z)); Galabiosylceramide (d18:1/26:1(17Z)); Galabiosylceramide (d18:1/26:0); Galabiosylceramide (d18:1/24:0); Galabiosylceramide (d18:1/25:0); LacCer(d18:1/12:0); LacCer(d18:1/24:1(15Z)); LacCer(d18:1/26:1(17Z)); LacCer(d18:1/26:0); LacCer(d18:1/25:0); Trihexosylceramide (d18:1/12:0); Trihexosylceramide (d18:1/9Z-18:1); Trihexosylceramide (d18:1/16:0); Trihexosylceramide (d18:1/18:0); Trihexosylceramide (d18:1/20:0); Trihexosylceramide (d18:1/22:0); Trihexosylceramide (d18:1/24:1(15Z)); Trihexosylceramide (d18:1/26:1(17Z)); Trihexosylceramide (d18:1/24:0); Trihexosylceramide (d18:1/25:0); Tetrahexosylceramide (d18:1/12:0); Tetrahexosylceramide (d18:1/9Z-18:1); Tetrahexosylceramide (d18:1/16:0); Tetrahexosylceramide (d18:1/18:0); Tetrahexosylceramide (d18:1/20:0); Tetrahexosylceramide (d18:1/22:0); Tetrahexosylceramide (d18:1/24:1(15Z)); Tetrahexosylceramide (d18:1/26:1(17Z)); Tetrahexosylceramide (d18:1/26:0); Tetrahexosylceramide (d18:1/24:0); Tetrahexosylceramide (d18:1/25:0); GlcCer(d18:1/24:0); LacCer(d18:1/16:0); Galactosylceramide (d18:1/16:0); Galactosylceramide (d18:1/18:0); Galactosylceramide (d18:1/20:0); Galactosylceramide (d18:1/22:0); Galactosylceramide (d18:1/24:1(15Z)); Galactosylceramide (d18:1/26:1(17Z)); Galactosylceramide (d18:1/18:1(9Z)); LacCer(d18:1/18:0); Lactosyceramide (d18:1/18:1(9Z)); LacCer(d18:1/22:0); LacCer(d18:1/24:0); Inositol-P-ceramide; Mannosyl-diinositol-phosphorylceramide; Mannosyl-inositol-phosphorylceramide; 3-O-Sulfogalactosylceramide (d18:1/12:0); 3-O-Sulfogalactosylceramide (d18:1/14:0); 3-O-Sulfogalactosylceramide (d18:1/16:0); 3-O-Sulfogalactosylceramide (d18:1/18:0); 3-O-Sulfogalactosylceramide (d18:1/20:0); 3-O-Sulfogalactosylceramide (d18:1/22:0); 3-O-Sulfogalactosylceramide (d18:1/18:1(9Z)); 3-O-Sulfogalactosylceramide (d18:1/24:1(15Z)); 3-O-Sulfogalactosylceramide (d18:1/26:1(17Z)); Galactosylceramide (d18:1/12:0); Galactosylceramide (d18:1/14:0); Miglustat (PMID 12803929, 16247743, 17603755, 17624027, 18728838, 19956552, 18221193, 14609352, 16627252, 11752352)

Pathways
Fabry disease (SMP00525); Gaucher Disease (SMP00349); Globoid Cell Leukodystrophy (SMP00348); Krabbe disease (SMP00526); Metachromatic Leukodystrophy (MLD) (SMP00347); sphingolipid metabolism; Starch and sucrose metabolism (map00500)

Gene Ontology
Biological process: glucosylceramide biosynthetic process; epidermis development; small molecule metabolic process; phospholipid metabolic process
Cellular component: integral to membrane; Golgi membrane
Molecular function: ceramide glucosyltransferase activity

References
PMID 14702039, PMID 15489334, PMID 15164053, PMID 8643456, PMID 8901638